Physiome JSim model: Brusselator_0

MODEL NUMBER: // MODEL NUMBER: 0329 MODEL NAME: Brusselator SHORT DESCRIPTION: The Brusselator (combination of Brussels and Oscillator) equations of I. Prigogine and R. Lefever are solved both continuously and stochastically. DIAGRAM: Four chemical reactions are being modeled:
Reaction Rate Constant A -> X (k1) 2X + Y -> 3X (k2) B + X -> Y + C (k3) X -> D (k4)
DETAILED DESCRIPTION: The Brusselator equations form an oscillating system that approaches a limit cycle. For an example of oscillating systems watch a video of the Briggs-Rauscher Oscillating Reaction (several videos available on the internet).
The same equations are solved stochastically using the Gillespie method. A and B are fixed, X and Y vary, C and D are not calculated.
NOTE: to increase the number of molecules by a factor of 10, divide k1 by 10, k2 by 1000, k3 by 100, and k4 by 10. Be sure to make the corresponding change in the ODE model.
Compute lambda1, lambda2, ... lambda4 as shown in the code for model StochasticBrusselator.
Sum the lambda's to calculate lambda. Create a random exponential distribution by taking the natural log of uniform random numbers. When multiplied by -1/lambda it becomes the time step when another reaction takes place. The uneven time steps are accumulated in tau. A second uniform random number for which reaction takes place is determined by the probability of the reaction which is the ratio of its lambda to the sum of all the other lambdas. We Calculate P1=lambda1/lambda, P2=(lambda1+lambda2)/lambda, ... For the reaction selected, the appropriate pools are incremented or decremented in whole units.
KEY WORDS: Brusselator, stochastic, Gillespie, oscillating reaction, equilibria, limit cycle
REFERENCES:
I. Prigogine and R. Lefever, Symmetry Breaking Instabilities in Dissipative Systems. II, J. Chem. Phys. 48, 1695 (1968).
D.T. Gillespie, Exact stochastic simulation of coupled chemical reactions, J. Phys. Chem., 1977, 81 (25), pp 2340–2361.
REVISION HISTORY:
JSim SOFTWARE COPYRIGHT AND REQUEST FOR ACKNOWLEDGMENT OF USE:
JSim software was developed with support from NIH grants HL088516, and HL073598. Please cite these grants in any publication for which this software is used and send one reprint of published abstracts or articles to the address given below. Academic use is unrestricted. Software may be copied so long as this copyright notice is included.
Contact Information:
The National Simulation Resource, Director J. B. Bassingthwaighte, Department of Bioengineering, University of Washington, Seattle, WA 98195-5061


Rules and equations
- d(X)/dt = k1 * A + k2 * X * X * Y - k3 * B * X - k4 * X
- d(Y)/dt = k2 * X * X * Y * (-1) + k3 * B * X

Parameters
Y mM; B = 30 mM; X mM; A = 5 mM; X0 = 30 mM; k4 = 0.1 sec^-1; k3 = 0.01 mM^-1*sec^-1; k2 = 0.001 mM^-2*sec^-1; k1 = 0.1 sec^-1; Y0 = 30 mM

Initial assignments
- X = X0
- Y = Y0